FGFR2 ligand binding and activation

Organism: Homo sapiens
Source: Reactome R-HSA-190241; GO: fibroblast growth factor receptor signaling pathway (GO:0008543)

Part of: Signaling by FGFR2
Contains the pathways:
- FGFR2c ligand binding and activation
- FGFR2b ligand binding and activation

Dominant mutations in the fibroblast growth factor receptor 2 (FGFR2) gene have been identified as causes of four phenotypically distinct craniosynostosis syndromes, including Crouzon, Jackson- Weiss, Pfeiffer, and Apert syndromes. FGFR2 binds a number of different FGFs preferentially, as illustrated in this pathway.
FGFR is probably activated by NCAM very differently from the way by which it is activated by FGFs, reflecting the different conditions for NCAM-FGFR and FGF-FGFR interactions. The affinity of FGF for FGFR is approximately 10e6 times higher than that of NCAM for FGFR. Moreover, in the brain NCAM is constantly present on the cell surface at a much higher (micromolar) concentration than FGFs, which only appear transiently in the extracellular environment in the nanomolar range.
References, PMID: 17133345, 16597617, 16844695

Participating genes (sub-pathways included) (20): FGF1, FGF10, FGF16, FGF17, FGF18, FGF2, FGF20, FGF22, FGF23, FGF3, FGF4, FGF5, FGF6, FGF7, FGF8, FGF9, FGFBP1, FGFBP2, FGFBP3, FGFR2